Caption: HIV-associated metabolic dysregulation influences immune cell responses, HIV biogenesis, and cell survival. Increased cell surface expression of Glut1 on CD4+ T cells and macrophages enhances glucose uptake. Upregulation of hexokinase (HX) converts glucose into G6P and forward feed to produce phosphoenolpyruvate (PEP), which is converted into pyruvate by pyruvate kinase muscle type 2 (PKM2). Nuclear translocation of PKM2 can induce activation of HIV LTR. Conversely, HX can bind to the outer mitochondrial membrane to maintain mitochondrial membrane potential and confer an antiapoptotic phenotype of macrophages. Increased glycolysis disengages GAPDH from its regulatory control (“moonlighting”) on inflammatory cytokines. Elevated aerobic glycolysis fuels the pentose-phosphate pathway (PPP) to synthesize amino acids and ribose-5-phosphate required for HIV protein and nucleotide synthesis. Upregulation of these metabolic pathways deprives the tricarboxylic cycle precursors for OxPhos, causing decreased mitochondrial ATP production and apoptosis in some effector CD4+ T cells. HIV infection may dysregulate mitochondrial biogenesis, resulting in oxidative stress.
Paper: Emerging Role and Characterization of Immunometabolism: Relevance to HIV Pathogenesis, Serious Non-AIDS Events, and a Cure. Clovis S. Palmer, et al. J Immunol. 2016 Jun 1;196(11):4437-4444. PMC6051513, F2
Pathway figure: HIV-associated metabolic dysregulation influences immune cell responses, HIV biogenesis, and cell survival
